# T-box(Ala) regulon

Organism: Lactobacillus acidophilus NCFM
Source: RegPrecise 3
Regulator type: RNA regulatory element
Size: 1 genes in 1 operons
Method: comparative genomics reconstruction; positions are relative to the first gene's start codon

Regulated operons:
Operon alaS
  Element: TTCAGCTTAAGATAT... at -213 (score 55.3)
  alaS (LBA0417): Alanyl-tRNA synthetase (EC 6.1.1.7)

Biological process: Amino acid metabolism
Effector: Ala-tRNA
Regulator family: RF00230
Regulog: T-box(Ala) - Lactobacillaceae
